Cyclic AMP (part 2 of 2)
Mus musculus, Comparative Toxicogenomics Database, MeSH D000242

- [Histamine results in increased activity of TAAR1 protein] which results in increased abundance of Cyclic AMP (PMID 19725810)
- [Idazoxan results in increased activity of TAAR1 protein] which results in increased abundance of Cyclic AMP (PMID 19725810)
- [Methoxydimethyltryptamines results in increased activity of TAAR1 protein] which results in increased abundance of Cyclic AMP (PMID 19725810)
- [moxonidine results in increased activity of TAAR1 protein] which results in increased abundance of Cyclic AMP (PMID 19725810)
- [N-methylquipazine analog results in increased activity of TAAR1 protein] which results in increased abundance of Cyclic AMP (PMID 19725810)
- [Octopamine results in increased activity of TAAR1 protein] which results in increased abundance of Cyclic AMP (PMID 19725810)
- [O-methyltyramine results in increased activity of TAAR1 protein] which results in increased abundance of Cyclic AMP (PMID 19725810)
- [phenethylamine results in increased activity of TAAR1 protein] which results in increased abundance of Cyclic AMP (PMID 19725810)
- [Quipazine analog results in increased activity of TAAR1 protein] which results in increased abundance of Cyclic AMP (PMID 19725810)
- [Rilmenidine results in increased activity of TAAR1 protein] which results in increased abundance of Cyclic AMP (PMID 19725810)
- [Tranylcypromine results in increased activity of TAAR1 protein] which results in increased abundance of Cyclic AMP (PMID 19725810)
- [tryptamine results in increased activity of TAAR1 protein] which results in increased abundance of Cyclic AMP (PMID 19725810)
- [Tryptamines analog results in increased activity of TAAR1 protein] which results in increased abundance of Cyclic AMP (PMID 19725810)
- [Tyramine results in increased activity of TAAR1 protein] which results in increased abundance of Cyclic AMP (PMID 19725810)
- Pertussis Toxin inhibits the reaction [TAS2R105 protein affects the reaction [Cycloheximide results in decreased abundance of Cyclic AMP]] (PMID 15087236)
- TAS2R105 protein affects the reaction [Cycloheximide results in decreased abundance of Cyclic AMP] (PMID 15087236)
- Cyclic AMP affects the reaction [Norepinephrine results in increased expression of VEGFA mRNA] (PMID 10788502)
- ZFP36L2 protein mutant form results in increased abundance of Cyclic AMP (PMID 24830504)

Effects on cell and tissue processes:
- [1,1-dimethylbutyl-1-deoxy-Delta(9)-THC binds to and results in increased activity of CNR2 protein] inhibits the reaction [[Colforsin results in increased activation of adenylate cyclase activity] which results in increased abundance of Cyclic AMP], in HEK293 Cells (PMID 27194477)
- [1-(5-fluoropentyl)-3-(4-methyl-1-naphthoyl)indole binds to and results in increased activity of CNR2 protein] inhibits the reaction [[Colforsin results in increased activation of adenylate cyclase activity] which results in increased abundance of Cyclic AMP], in HEK293 Cells (PMID 27194477)
- [3-(1,1-dimethyl-heptyl)-1-hydroxy-9-methoxy-benzo(c)chromen-6-one binds to and results in increased activity of CNR2 protein] inhibits the reaction [[Colforsin results in increased activation of adenylate cyclase activity] which results in increased abundance of Cyclic AMP], in HEK293 Cells (PMID 27194477)
- [3-(2-hydroxy-4-(1,1-dimethylheptyl)phenyl)-4-(3-hydroxypropyl)cyclohexanol binds to and results in increased activity of CNR2 protein] inhibits the reaction [[Colforsin results in increased activation of adenylate cyclase activity] which results in increased abundance of Cyclic AMP], in HEK293 Cells (PMID 27194477)
- [(3R)-((2,3-dihydro-5-methyl-3-((4-morpholinyl)methyl)pyrrolo-(1,2,3-de)-1,4-benzoxazin-6-yl)(1-naphthalenyl))methanone binds to and results in increased activity of CNR2 protein] inhibits the reaction [[Colforsin results in increased activation of adenylate cyclase activity] which results in increased abundance of Cyclic AMP], in HEK293 Cells (PMID 27194477)
- [A-836339 binds to and results in increased activity of CNR2 protein] inhibits the reaction [[Colforsin results in increased activation of adenylate cyclase activity] which results in increased abundance of Cyclic AMP], in HEK293 Cells (PMID 27194477)
- [AM 1241 binds to and results in increased activity of CNR2 protein] inhibits the reaction [[Colforsin results in increased activation of adenylate cyclase activity] which results in increased abundance of Cyclic AMP], in HEK293 Cells (PMID 27194477)
- [caryophyllene binds to and results in increased activity of CNR2 protein] inhibits the reaction [[Colforsin results in increased activation of adenylate cyclase activity] which results in increased abundance of Cyclic AMP], in HEK293 Cells (PMID 27194477)
- [Dronabinol binds to and results in increased activity of CNR2 protein] inhibits the reaction [[Colforsin results in increased activation of adenylate cyclase activity] which results in increased abundance of Cyclic AMP], in HEK293 Cells (PMID 27194477)
- [glyceryl 2-arachidonate binds to and results in increased activity of CNR2 protein] inhibits the reaction [[Colforsin results in increased activation of adenylate cyclase activity] which results in increased abundance of Cyclic AMP], in HEK293 Cells (PMID 27194477)
- [GW833972A binds to and results in increased activity of CNR2 protein] inhibits the reaction [[Colforsin results in increased activation of adenylate cyclase activity] which results in increased abundance of Cyclic AMP], in HEK293 Cells (PMID 27194477)
- [HU 308 binds to and results in increased activity of CNR2 protein] inhibits the reaction [[Colforsin results in increased activation of adenylate cyclase activity] which results in increased abundance of Cyclic AMP], in HEK293 Cells (PMID 27194477)
- [iodopravadoline binds to and results in decreased activity of CNR2 protein] promotes the reaction [[Colforsin results in increased activation of adenylate cyclase activity] which results in increased abundance of Cyclic AMP], in HEK293 Cells (PMID 27194477)
- [JHW 015 binds to and results in increased activity of CNR2 protein] inhibits the reaction [[Colforsin results in increased activation of adenylate cyclase activity] which results in increased abundance of Cyclic AMP], in HEK293 Cells (PMID 27194477)
- [JTE 907 binds to and results in decreased activity of CNR2 protein] promotes the reaction [[Colforsin results in increased activation of adenylate cyclase activity] which results in increased abundance of Cyclic AMP], in HEK293 Cells (PMID 27194477)
- [KM-233 binds to and results in increased activity of CNR2 protein] inhibits the reaction [[Colforsin results in increased activation of adenylate cyclase activity] which results in increased abundance of Cyclic AMP], in HEK293 Cells (PMID 27194477)
- [methanandamide binds to and results in increased activity of CNR2 protein] inhibits the reaction [[Colforsin results in increased activation of adenylate cyclase activity] which results in increased abundance of Cyclic AMP], in HEK293 Cells (PMID 27194477)
- [N-(adamantan-1-yl)-1-(5-fluoropentyl)-1H-indole-3-carboxamide binds to and results in increased activity of CNR2 protein] inhibits the reaction [[Colforsin results in increased activation of adenylate cyclase activity] which results in increased abundance of Cyclic AMP], in HEK293 Cells (PMID 27194477)
- [N-(piperidin-1-yl)-1-(2,4-dichlorophenyl)-1,4-dihydro-6-methylindeno(1,2-c)pyrazole-3-carboxamide binds to and results in increased activity of CNR2 protein] inhibits the reaction [[Colforsin results in increased activation of adenylate cyclase activity] which results in increased abundance of Cyclic AMP], in HEK293 Cells (PMID 27194477)
- Pertussis Toxin inhibits the reaction [3-(2-hydroxy-4-(1,1-dimethylheptyl)phenyl)-4-(3-hydroxypropyl)cyclohexanol inhibits the reaction [[Colforsin results in increased activation of adenylate cyclase activity] which results in increased abundance of Cyclic AMP]], in HEK293 Cells (PMID 27194477)
- [SR 144528 binds to and results in decreased activity of CNR2 protein] promotes the reaction [[Colforsin results in increased activation of adenylate cyclase activity] which results in increased abundance of Cyclic AMP], in HEK293 Cells (PMID 27194477)
- Cyclic AMP results in decreased apoptotic process, in Eosinophils (PMID 15618457)
- Wortmannin inhibits the reaction [Cyclic AMP results in decreased apoptotic process], in Eosinophils (PMID 15618457)
- [7,8-Dihydro-7,8-dihydroxybenzo(a)pyrene 9,10-oxide affects cAMP biosynthetic process] which results in increased abundance of Cyclic AMP, in Cerebral Cortex, Neurons, Cells, Cultured (PMID 32115946)
- ADORA2B protein inhibits the reaction [[Ethanol affects cAMP biosynthetic process] which results in decreased abundance of Cyclic AMP], in RAW 264.7 Cells (PMID 35143882)
- [BAY 60-6583 affects cAMP biosynthetic process] which results in increased abundance of Cyclic AMP, in Liver (PMID 35143882)
- BAY 60-6583 inhibits the reaction [[Ethanol affects cAMP biosynthetic process] which results in decreased abundance of Cyclic AMP], in Liver (PMID 35143882)
- [Colforsin results in increased cAMP biosynthetic process] which results in increased abundance of Cyclic AMP, in Kidney, Epithelial Cells, Cell Line (PMID 12582005)
- [Ethanol affects cAMP biosynthetic process] which results in decreased abundance of Cyclic AMP, in Liver (PMID 35143882)
- [Ethanol affects cAMP biosynthetic process] which results in decreased abundance of Cyclic AMP, in RAW 264.7 Cells (PMID 35143882)
- N-(2-cyclohexyloxy-4-nitrophenyl)methanesulfonamide inhibits the reaction [[7,8-Dihydro-7,8-dihydroxybenzo(a)pyrene 9,10-oxide affects cAMP biosynthetic process] which results in increased abundance of Cyclic AMP], in Cerebral Cortex, Neurons, Cells, Cultured (PMID 32115946)
- 1,1-dimethylbutyl-1-deoxy-Delta(9)-THC inhibits the reaction [[Colforsin affects cAMP metabolic process] which results in increased abundance of Cyclic AMP], in Brain, Microglia, Cells, Cultured (PMID 30620895)
- 3-(1,1-dimethyl-heptyl)-1-hydroxy-9-methoxy-benzo(c)chromen-6-one inhibits the reaction [[[CNR2 protein affects the susceptibility to Colforsin] which affects cAMP metabolic process] which results in increased abundance of Cyclic AMP], in HEK293 Cells (PMID 30504240)
- 3-(2-hydroxy-4-(1,1-dimethylheptyl)phenyl)-4-(3-hydroxypropyl)cyclohexanol inhibits the reaction [[[CNR2 protein affects the susceptibility to Colforsin] which affects cAMP metabolic process] which results in increased abundance of Cyclic AMP], in HEK293 Cells (PMID 30504240)
- [(3R)-((2,3-dihydro-5-methyl-3-((4-morpholinyl)methyl)pyrrolo-(1,2,3-de)-1,4-benzoxazin-6-yl)(1-naphthalenyl))methanone affects cAMP metabolic process] which results in decreased abundance of Cyclic AMP, in Frontal Lobe (PMID 30170018)
- [(3R)-((2,3-dihydro-5-methyl-3-((4-morpholinyl)methyl)pyrrolo-(1,2,3-de)-1,4-benzoxazin-6-yl)(1-naphthalenyl))methanone affects cAMP metabolic process] which results in decreased abundance of Cyclic AMP, in Trigeminal Ganglion, Cells, Cultured (PMID 30633953)
- (3R)-((2,3-dihydro-5-methyl-3-((4-morpholinyl)methyl)pyrrolo-(1,2,3-de)-1,4-benzoxazin-6-yl)(1-naphthalenyl))methanone inhibits the reaction [[Colforsin affects cAMP metabolic process] which results in increased abundance of Cyclic AMP], in Trigeminal Ganglion, Cells, Cultured (PMID 30633953)
- (3R)-((2,3-dihydro-5-methyl-3-((4-morpholinyl)methyl)pyrrolo-(1,2,3-de)-1,4-benzoxazin-6-yl)(1-naphthalenyl))methanone inhibits the reaction [[Isoproterenol affects cAMP metabolic process] which results in increased abundance of Cyclic AMP], in Frontal Lobe (PMID 30170018)
- [5-hydroxymethylfurfural affects cAMP metabolic process] which results in decreased abundance of Cyclic AMP, in Plasma (PMID 39515622)
- [5-hydroxymethylfurfural affects cAMP metabolic process] which results in decreased secretion of Cyclic AMP, in Leydig Cells, Cell Line, Transformed (PMID 39515622)
- [AM 251 affects cAMP metabolic process] which results in increased abundance of Cyclic AMP, in Trigeminal Ganglion, Cells, Cultured (PMID 30633953)
- AM 251 inhibits the reaction [[anandamide affects cAMP metabolic process] which results in decreased abundance of Cyclic AMP], in Keratinocytes, Cell Line, Tumor (PMID 26513129)
- AM 251 inhibits the reaction [[anandamide affects cAMP metabolic process] which results in decreased abundance of Cyclic AMP], in Trigeminal Ganglion, Cells, Cultured (PMID 30633953)
- AM 251 inhibits the reaction [anandamide inhibits the reaction [[Colforsin affects cAMP metabolic process] which results in increased abundance of Cyclic AMP]], in Trigeminal Ganglion, Cells, Cultured (PMID 30633953)
- [amyloid beta-protein (1-42) affects cAMP metabolic process] which results in decreased abundance of Cyclic AMP, in Hippocampus (PMID 36870467)
- [amyloid beta-protein (1-42) affects cAMP metabolic process] which results in decreased abundance of Cyclic AMP, in Prefrontal Cortex (PMID 36870467)
- [anandamide affects cAMP metabolic process] which results in decreased abundance of Cyclic AMP, in Keratinocytes, Cell Line, Tumor (PMID 26513129)
- [anandamide affects cAMP metabolic process] which results in decreased abundance of Cyclic AMP, in Trigeminal Ganglion, Cells, Cultured (PMID 30633953)
- anandamide inhibits the reaction [[Colforsin affects cAMP metabolic process] which results in increased abundance of Cyclic AMP], in Trigeminal Ganglion, Cells, Cultured (PMID 30633953)
- caryophyllene inhibits the reaction [[Colforsin affects cAMP metabolic process] which results in increased abundance of Cyclic AMP], in Brain, Microglia, Cells, Cultured (PMID 30620895)
- [[CNR2 protein affects the susceptibility to Colforsin] which affects cAMP metabolic process] which results in increased abundance of Cyclic AMP, in HEK293 Cells (PMID 30504240)
- [Colforsin affects cAMP metabolic process] which results in increased abundance of Cyclic AMP, in Brain, Microglia, Cells, Cultured (PMID 30620895)
- [Colforsin affects cAMP metabolic process] which results in increased abundance of Cyclic AMP, in Trigeminal Ganglion, Cells, Cultured (PMID 30633953)
- [Diethylhexyl Phthalate affects cAMP metabolic process] which results in decreased abundance of Cyclic AMP, in Brain (PMID 32303808)
- Diethylhexyl Phthalate promotes the reaction [[[Streptozocin co-treated with Dietary Fats co-treated with Dietary Sugars] affects cAMP metabolic process] which results in decreased abundance of Cyclic AMP], in Brain (PMID 32303808)
- iodopravadoline inhibits the reaction [1,1-dimethylbutyl-1-deoxy-Delta(9)-THC inhibits the reaction [[Colforsin affects cAMP metabolic process] which results in increased abundance of Cyclic AMP]], in Brain, Microglia, Cells, Cultured (PMID 30620895)
- iodopravadoline inhibits the reaction [[anandamide affects cAMP metabolic process] which results in decreased abundance of Cyclic AMP], in Keratinocytes, Cell Line, Tumor (PMID 26513129)
- iodopravadoline inhibits the reaction [caryophyllene inhibits the reaction [[Colforsin affects cAMP metabolic process] which results in increased abundance of Cyclic AMP]], in Brain, Microglia, Cells, Cultured (PMID 30620895)
- [Isoproterenol affects cAMP metabolic process] which results in increased abundance of Cyclic AMP, in Frontal Lobe (PMID 30170018)
- Pertussis Toxin inhibits the reaction [3-(1,1-dimethyl-heptyl)-1-hydroxy-9-methoxy-benzo(c)chromen-6-one inhibits the reaction [[[CNR2 protein affects the susceptibility to Colforsin] which affects cAMP metabolic process] which results in increased abundance of Cyclic AMP]], in HEK293 Cells (PMID 30504240)
- Pertussis Toxin inhibits the reaction [3-(2-hydroxy-4-(1,1-dimethylheptyl)phenyl)-4-(3-hydroxypropyl)cyclohexanol inhibits the reaction [[[CNR2 protein affects the susceptibility to Colforsin] which affects cAMP metabolic process] which results in increased abundance of Cyclic AMP]], in HEK293 Cells (PMID 30504240)
- [resorcinol affects cAMP metabolic process] which results in decreased abundance of Cyclic AMP, in Melanocytes, Cell Line, Tumor (PMID 29621941)
- [Resveratrol affects cAMP metabolic process] which results in increased abundance of Cyclic AMP, in Liver (PMID 25943029)
- [Rolipram affects cAMP metabolic process] which results in increased abundance of Cyclic AMP, in Trigeminal Ganglion, Cells, Cultured (PMID 30633953)
- [[Streptozocin co-treated with Dietary Fats co-treated with Dietary Sugars] affects cAMP metabolic process] which results in decreased abundance of Cyclic AMP, in Brain (PMID 32303808)
- Vorinostat inhibits the reaction [[amyloid beta-protein (1-42) affects cAMP metabolic process] which results in decreased abundance of Cyclic AMP], in Hippocampus (PMID 36870467)
- Vorinostat inhibits the reaction [[amyloid beta-protein (1-42) affects cAMP metabolic process] which results in decreased abundance of Cyclic AMP], in Prefrontal Cortex (PMID 36870467)
- Cyclic AMP affects the reaction [POMC results in decreased cell cycle], in Adrenal Cortex, Cell Line (PMID 9368063)
- [Cyclic AMP co-treated with Cyclic GMP] results in increased glycerol transmembrane transport, in Adipose Tissue, Brown, Cells, Cultured (PMID 27247380)
- Cyclic AMP results in increased glycerol transmembrane transport, in Adipose Tissue, Brown, Cells, Cultured (PMID 27247380)
- [2-chloroethyl ethyl sulfide affects metabolic process] which results in increased abundance of Cyclic AMP, in Plasma (PMID 34534560)
- Cyclic AMP results in decreased mitotic cell cycle, in Epidermis (PMID 4334033)
- Cyclic AMP results in increased positive regulation of cAMP-dependent protein kinase activity, in Cell-Free System (PMID 27825928)
- PRKAR1A protein mutant form inhibits the reaction [Cyclic AMP results in increased positive regulation of cAMP-dependent protein kinase activity], in Cell-Free System (PMID 27825928)
- Cyclic AMP results in increased positive regulation of progesterone biosynthetic process, in Leydig Cells, Cell Line, Tumor (PMID 28668616)
- quercetin pentaacetate promotes the reaction [Cyclic AMP results in increased positive regulation of progesterone biosynthetic process], in Leydig Cells, Cell Line, Tumor (PMID 28668616)
- Cyclic AMP results in increased positive regulation of testosterone secretion, in Leydig Cells, Cell Line (PMID 25576683)
- Cyclic AMP results in increased positive regulation of transcription by RNA polymerase II, in Leydig Cells, Cell Line, Tumor (PMID 28668616)
- myricetin promotes the reaction [Cyclic AMP results in increased positive regulation of transcription by RNA polymerase II], in Leydig Cells, Cell Line, Tumor (PMID 28668616)
- quercetin pentaacetate promotes the reaction [Cyclic AMP results in increased positive regulation of transcription by RNA polymerase II], in Leydig Cells, Cell Line, Tumor (PMID 28668616)
- Quercetin promotes the reaction [Cyclic AMP results in increased positive regulation of transcription by RNA polymerase II], in Leydig Cells, Cell Line, Tumor (PMID 28668616)
- Cyclic AMP results in increased testosterone biosynthetic process, in Leydig Cells, Cells, Cultured (PMID 24512812)
- Zearalenone inhibits the reaction [Cyclic AMP results in increased testosterone biosynthetic process], in Leydig Cells, Cells, Cultured (PMID 24512812)
